Pathway figure: Skeletal Site-Related Variation in Human Trabecular Bone Transcriptome and Signaling
Paper: Skeletal Site-Related Variation in Human Trabecular Bone Transcriptome and Signaling. Satya S. Varanasi, et al. PLoS One. 2010;5(5):e10692. PMC2872667, Figure 4
Candidate Homo sapiens genes, from OCR of the figure and alias matching: PTPRK, PTN, DCN, SPARC, MMP2, IGFBP3, CLU, POSTN, EGR1, TIMP3, HSPG2, SOX9, PLN, CYTL1

Caption: Molecules are represented as nodes, and the biological relationship between two nodes is represented as an edge (line). The intensity of the node color indicates the degree of down- (red) or up- (green) regulation where lumbar spine is compared with iliac crest. Nodes are displayed using various shapes that represent the functional class of the gene product. Direct relationships are shown in solid arrows, indirect relationships in dashed arrows. Genes with no colour are added to the network by Ingenuity Pathway Analysis as part of the network generation algorithm.
